Ortholog: T-cell leukemia/lymphoma 1A
KEGG ortholog K10167
Symbol: TCL1A

[Pathways]
* PI3K-Akt signaling pathway (map04151)

[Genes in model organisms]
* Homo sapiens (human): TCL1A
* Mus musculus (house mouse): Tcl1
* Rattus norvegicus (rat): Tcl1a

[References]
* Teitell MA. The TCL1 family of oncoproteins: co-activators of transformation. Nat Rev Cancer 5:640-8 (2005) PMID:16056259
